Molecular regulatory mechanism of Wnt/Beta-catenin signaling, induction of extrinsic apoptosis pathway by natural bioactive TA in NCCIT cells, and role of mROS in TRAIL-mediated extrinsic apoptosis induction with TA treatment
Tannic Acid Promotes TRAIL-Induced Extrinsic Apoptosis by Regulating Mitochondrial ROS in Human Embryonic Carcinoma Cells. Nipin Sp, et al. Cells. 2020 Feb;9(2):282. PMC7072125, F8

Molecular regulatory mechanism of Wnt/β-catenin signaling, induction of extrinsic apoptosis pathway by natural bioactive TA in NCCIT cells, and role of mROS in TRAIL-mediated extrinsic apoptosis induction with TA treatment.

Text mining of the figure suggests these Homo sapiens genes: TRADD, CTNNB1, SOX2, NANOG
